Organism: Hahella chejuensis (strain KCTC 2396)

Member: Anhydro-N-acetylmuramic acid kinase, gene anmK (HCH_06240), UniProt Q2S8Y7, EC 2.7.1.170
  1,6-anhydro-N-acetyl-beta-muramate + ATP + H2O = N-acetyl-D-muramate 6-phosphate + ADP + H(+) [RHEA:24952]
  Evidence for the pathway: by sequence model

Pathway: peptidoglycan recycling (cell wall biogenesis) in Hahella chejuensis (strain KCTC 2396).
